Organism: Homo sapiens
Source: TCDB, family

Members (15):
- A8MTY9, ANKRD50, CCDC22, CCDC93, H3BV68, SNX31, VPS26A, VPS26B, VPS29, VPS35, WASHC1, WASHC2A, WASHC2C, WASHC3, WASHC4

Category: Sorting Nexin27 (SNX27)-Retromer Assembly Apparatus (RetromerAA)